Organism: Klebsiella variicola (strain 342) (Klebsiella pneumoniae)

Sub-pathway: (R)-lactate from methylglyoxal
Step 2 of 2: Hydroxyacylglutathione hydrolase, gene gloB (KPK_4507), UniProt B5Y1G4, EC 3.1.2.6
  an S-(2-hydroxyacyl)glutathione + H2O = a 2-hydroxy carboxylate + glutathione + H(+) [RHEA:21864]
  Cofactors: Zn(2+)
  Evidence for the pathway: by sequence model

Pathway: methylglyoxal degradation (secondary metabolite metabolism) in Klebsiella variicola (strain 342) (Klebsiella pneumoniae).
